Benzoates
Rattus norvegicus, Comparative Toxicogenomics Database, MeSH D001565

Interactions in context:
- Benzoates analog binds to and results in decreased activity of GRIA1 protein (PMID 14667236)
- Benzoates analog binds to and results in decreased activity of GRIA2 protein (PMID 14667236)
- Benzoates analog binds to and results in decreased activity of GRIA3 protein (PMID 14667236)
- Benzoates analog binds to and results in decreased activity of GRIA4 protein (PMID 14667236)
